# MPL
Organism: Homo sapiens
Protein name: Thrombopoietin receptor

Ligands in cell-cell communication lists:
THPO (Thrombopoietin): listed by Baccin 2019 (via LIANA), CellCall (via LIANA), CellChatDB (via LIANA), CellChatDB v2, CellPhoneDB (via LIANA), CellPhoneDB v5, CellTalkDB, Cellinker (via LIANA), ConnectomeDB2025, EMBRACE (via LIANA), Guide to Pharmacology (via LIANA), ICELLNET (via LIANA), ICELLNET v2, Kirouac 2010 (via LIANA), LIANA consensus, LRdb, NicheNet v1, NicheNet v2, OmniPath ligrecextra, Pavlicev 2017, Qiao 2014, Ramilowski 2015, connectomeDB2020, iTALK; THPO signalling; secreted signaling; KEGG: hsa04060; ligand-receptor; Cytokine: type 1; secreted ligand; literature supported; stimulation; PMID 11784712, 10495959, 9766811, 37633268, 7543416, 23331499, 8521814, 9252374
CALR (Calreticulin): listed by CellTalkDB, Cellinker (via LIANA), LIANA consensus, NicheNet v2; PMID 32462673
IFNG (Interferon gamma): listed by CellCall (via LIANA), Cellinker (via LIANA), LIANA consensus
TPO (Thyroid peroxidase): listed by Cellinker (via LIANA), NicheNet v2
thrombopoietin (THPO / mpl ligand): listed by Kirouac 2010